MNXR99739: Fucosyltransferase 3 (galactoside 3(4)-L-fucosyltransferase, Lewis blood group included) 1

Reaction: GDP + Leb glycolipid = GDP-L-fucose + Type IH glycolipid
Not balanced or not checked.
Compounds:
- GDP (MNXM1103285; chebi:58189), C10H12N5O11P2, charge -3, SMILES NC1=NC2=C(N=CN2[C@@H]2O[C@H](COP(=O)([O-])OP(=O)([O-])[O-])[C@@H](O)[C@H]2O)C(=O)N1
- Leb glycolipid (MNXM1104477; biggM:fucfucgalacglcgalgluside_hs), C57H99N2O31*, charge 0, SMILES [*]C(=O)N[C@@H](CO[C@@H]1O[C@H](CO)[C@@H](O[C@@H]2O[C@H](CO)[C@H](O)[C@H](O[C@@H]3O[C@H](CO)[C@@H](O[C@@H]4O[C@@H](C)[C@@H](O)[C@@H](O)[C@@H]4O)[C@H](O[C@@H]4O[C@H](CO)[C@H](O)[C@H](O)[C@H]4O[C@@H]4O[C@@H](C)[C@@H](O)[C@@H](O)[C@@H]4O)[C@H]3NC(C)=O)[C@H]2O)[C@H](O)[C@H]1O)[C@H](O)/C=C/CCCCCCCCCCCCC
- GDP-L-fucose (MNXM1364175; chebi:17009), C16H25N5O15P2, charge 0, SMILES C[C@@H]1OC(OP(=O)(O)OP(=O)(O)OC[C@H]2O[C@@H](N3C=NC4=C3N=C(N)NC4=O)[C@H](O)[C@@H]2O)[C@@H](O)[C@H](O)[C@@H]1O
- Type IH glycolipid (MNXM91322; biggM:fucgalacglcgalgluside_hs), C51H89N2O27*, charge 0, SMILES [*]C(=O)N[C@@H](CO[C@@H]1O[C@H](CO)[C@@H](O[C@@H]2O[C@H](CO)[C@H](O[C@@H]3O[C@H](CO)[C@@H](O)[C@H](O[C@@H]4O[C@H](CO)[C@H](O)[C@H](O)[C@H]4O[C@@H]4O[C@@H](C)[C@@H](O)[C@@H](O)[C@@H]4O)[C@H]3NC(C)=O)[C@H](O)[C@H]2O)[C@H](O)[C@H]1O)[C@H](O)/C=C/CCCCCCCCCCCCC

The same reaction in each source database:
- BiGG FUT34g (Fucosyltransferase 3 (galactoside 3(4)-L-fucosyltransferase, Lewis blood group included) 1): GDP C10H12N5O11P2 + H+ + Leb glycolipid = Type IH glycolipid + GDP-L-fucose
